Type: chemical
Organism: Homo sapiens

Targets:
- [this chemical] increases the expression of SLC5A5 (indirect). PMID 16257484

Regulator: monobenzyl phthalate
Identifier: CHEBI:132612